# Dexbrompheniramine H1-Antihistamine Action (SMP0057580, PW058503)

Organism: Homo sapiens
Category: Metabolite Pathway / Drug Action

## Summary
Dexbrompheniramine is a first-generation alkylamine H1-antihistamine. H1-antihistamines interfere with the agonist action of histamine at the H1 receptor and are administered to attenuate inflammatory process in order to treat conditions such as allergic rhinitis, allergic conjunctivitis, and urticaria. Reducing the activity of the NF-κB immune response transcription factor through the phospholipase C and the phosphatidylinositol (PIP2) signalling pathways also decreases antigen presentation and the expression of pro-inflammatory cytokines, cell adhesion molecules, and chemotactic factors. Furthermore, lowering calcium ion concentration leads to increased mast cell stability which reduces further histamine release. First-generation antihistamines readily cross the blood-brain barrier and cause sedation and other adverse central nervous system (CNS) effects (e.g. nervousness and insomnia). Second-generation antihistamines are more selective for H1-receptors of the peripheral nervous system (PNS) and do not cross the blood-brain barrier. Consequently, these newer drugs elicit fewer adverse drug reactions.

## Reactions
1. Transport: Calcium [Endoplasmic Reticulum] => Calcium [Cytoplasm]; transporter: Inositol 1,4,5-trisphosphate receptor type 1 (ITPR1)
2. Histamine H1 receptor (Homo sapiens)_Gαq (Homo sapiens)_Guanosine diphosphate_Gβγ (Homo sapiens) (HRH1, GNAQ, GNB1, GNG2) => Histamine_Histamine H1 receptor (Homo sapiens) (HRH1) + Guanosine triphosphate_Gαq (Homo sapiens) (GNAQ) + Gβγ (GNB1, GNG2); in Cell Membrane
3. Water + phosphatidylinositol 4,5-bisphosphate => 1,2-diacyl-sn-glycerol + Inositol 1,4,5-trisphosphate; enzyme: 1-phosphatidylinositol 4,5-bisphosphate phosphodiesterase beta-1 (PLCB1); in Cell Membrane

## Regulation
[Guanosine triphosphate:Gαq] activates (+) Phospholipase C, beta 1
Histamine activates (+) [Histamine H1 receptor:Gαq:Guanosine diphosphate:Gβγ]
1,2-Diacyl-sn-glycerol activates (+) protein kinase C beta
Inositol 1,4,5-trisphosphate activates (+) Inositol 1,4,5-trisphosphate receptor type 1 (ITPR1)
protein kinase C beta activates (+) Nuclear factor NF-kappa-B p105 subunit (NFKB1)
Calcium activates (+) protein kinase C beta
Dexbrompheniramine inhibits (-) [Histamine:Histamine H1 receptor]

## Linked pathways
Mast Cells Release Histamine via Histamine

## Proteins
Gβ (GNB1, P62873); Protein kinase C beta type (PRKCB, P05771); Inositol 1,4,5-trisphosphate receptor type 1 (ITPR1, Q14643); Guanine nucleotide-binding protein G(q) subunit alpha (GNAQ, P50148); 1-phosphatidylinositol 4,5-bisphosphate phosphodiesterase beta-1 (PLCB1, Q9NQ66); Gγ (GNG2, P59768); Nuclear factor NF-kappa-B p105 subunit (NFKB1, P19838); Histamine H1 receptor (HRH1, P35367)

## Metabolites
1,2-diacyl-sn-glycerol; Calcium; Dexbrompheniramine; Guanosine diphosphate; Guanosine triphosphate; Histamine; Inositol 1,4,5-trisphosphate; Water; phosphatidylinositol 4,5-bisphosphate

## References
PMID 22035879, PMID 7913608, PMID 2174351, PMID 11118617, PMID 10760467, PMID 9628581, PMID 27108799, PMID 3095147, PMID 16710414, PMID 10833460, PMID 17974005